Pathway figure: Cordycepin analogues and the C
Paper: Genome sequence of the insect pathogenic fungus Cordyceps militaris, a valued traditional chinese medicine. Peng Zheng, et al. Genome Biol. 2011;12(11):R116-R116. PMC3334602, F7
Automatic matches of the figure's words to Homo sapiens gene names (unchecked): ADK, NT5E, ADA, PNP

Caption: Cordycepin analogues and the C. militaris adenine metabolic pathway. (a) The structures of cordycepin analogues. (b) The C. militaris adenine metabolic pathway. Abbreviations for different enzymes: ADA, adenosine deaminase; ADE, adenine deaminase; ADEK, adenylate kinase; ADK, adenosine kinase; ADN, adenosine nucleosidase; AMPD, AMP deaminase; APRT, adenine phosphoribosytransferase; DADK, deoxyadenylate kinase; DAK, deoxyadenosine kinase; NDK, nucleoside-diphosphate kinase; NT5E, 5'-nucleotidase; PK, pyruvate kinase; PNP, purine nucleoside phosphorylase; 3'-RNR, ribonucleotide triphosphate reductase. The red dashed lines show metabolic pathways present in other organisms but absent in C. militaris.
